delta-aminolevulinic acid methyl ester
Homo sapiens, Comparative Toxicogenomics Database, MeSH C114767

Delta-aminolevulinic acid methyl ester analog results in increased expression of:
- MFGE8 (PMID 20069433)

Effects on cell and tissue processes:
- delta-aminolevulinic acid methyl ester analog results in increased apoptotic process (PMID 20069433)
- delta-aminolevulinic acid methyl ester analog results in increased apoptotic process, in Ovary, Cell Line, Tumor (PMID 20069433)
